CCDC33 (Homo sapiens): relations recorded in Comparative Toxicogenomics Database

CCDC33 is affected by 2,2',4,4'-Tetrabromodiphenyl ether [PMID 31675489]; 2,4,6-tribromophenol [PMID 31675489]; 2,4-dibromophenyl 2,4,6-tribromophenyl ether [PMID 31675489]; 3,3',5,5'-tetrabromobisphenol A [PMID 31675489]; Aflatoxin B2 alpha [PMID 30157460]; atrazine [PMID 22378314]; benzo[a]pyrene [PMID 27901495, 30157460]; benzo[e]pyrene [PMID 30157460]; bisphenol A [PMID 31601247, 31675489]; cadmium atom [PMID 35301059]; decabromodiphenyl ether [PMID 31675489]; fulvestrant [PMID 31601247]; methapyrilene [PMID 30157460]; silicon dioxide [PMID 34973136]; sodium arsenite [PMID 34032870]; valproic acid [PMID 29154799].